Ppara-Ppargc1a complex
Organism: Mus musculus
Source: CORUM 5.0

Subunits:
1. Ppara
2. Ppargc1a